AWAT1 (Homo sapiens): relations recorded in HumanCyc
Pathway Commons derived these pairs by rule from the database's reactions. Any PMIDs belong to those reactions, and may not test the pair.

AWAT1 catalyses a step that follows the step catalysed by ACSBG1; ACSBG2; ACSL1 [PMID 10548543]; ACSL3; CPT1A [PMID 9691089]; CPT1B [PMID 9344464]; CPT1C; CPT2 [PMID 1528846]; FAR1 [PMID 15220348]; FAR2; SLC27A2; TECR [PMID 12482854].
AWAT1 catalyses a step that precedes the step catalysed by AACS; ABHD14B [PMID 31478652]; ACAA1 [PMID 6766863, 11330072]; ACAA2 [PMID 18371312]; ACAT1 [PMID 5725512, 17371050]; ACAT2 [PMID 15733928]; ACLY [PMID 22718913]; ACSBG1; ACSBG2; ACSF3 [PMID 21846720]; ACSL1 [PMID 7061494, 10548543, 15671038, 18024425, 20480548]; ACSL3; ACSL6 [PMID 15655248]; ACSM1 [PMID 10434065, 11470804]; ACSM3; ACSM4; ACSM5; ACSM6; ACSS1; ACSS2 [PMID 10843999]; ACSS3; ALDH1B1; ALDH3A1; ALDH3B1; ALDH3B2.
AWAT1 catalyses a step that precedes the step catalysed by ALDH6A1 [PMID 1527093, 10947204]; BCKDHA [PMID 2365818, 3718468, 9621512]; BCKDHB [PMID 2365818, 3718468, 9621512]; CPT1A [PMID 9691089]; CPT1B [PMID 9344464]; CPT1C; CPT2 [PMID 1528846]; DBT [PMID 2365818, 3718468, 9621512]; DHTKD1 [PMID 23141293]; DLD [PMID 2365818, 3718468, 9621512]; HADHB [PMID 7639525]; SCP2 [PMID 10706581]; SLC27A2 [PMID 10198260, 21683154]; SLC27A4 [PMID 15653672]; SLC27A5.
AWAT1 controls consumption of dodecan-1-ol; ethanol; icosanoyl-CoA(4-); long-chain fatty acyl-CoA; long-chain fatty alcohol.
AWAT1 controls production of coenzyme A(4-) [PMID 15671038]; long-chain fatty acid ethyl ester.